Organism: Homo sapiens
Type: enzyme
EC: 3.2.1.76
Location: Lysosome
General function: Carbohydrate transport and metabolism
Domains: Glyco_hydro_39 (PF01229)

Reactions
reaction R07813 (experimental data)
reaction R07822 (experimental data)

Associated metabolites
Dermatan sulfate; Water; Iduronic acid

Pathways
Glycosaminoglycan degradation (map00531); Lysosome (map04142)

Gene Ontology
Biological process: lysosome organization; chondroitin sulfate catabolic process; limb morphogenesis; cell morphogenesis; chemical homeostasis; disaccharide metabolic process; skeletal system morphogenesis
Cellular component: lysosomal lumen
Function: cation binding; ion binding; hydrolase activity, hydrolyzing o-glycosyl compounds; hydrolase activity, acting on glycosyl bonds; binding; catalytic activity; hydrolase activity
Molecular function: L-iduronidase activity; cation binding
Process: metabolic process; primary metabolic process; carbohydrate metabolic process

References
PMID 19159218, PMID 1946389, PMID 1505961, PMID 8680403, PMID 8019563, PMID 8401515, PMID 8213840, PMID 8328452, PMID 1301941, PMID 7951228, PMID 1362562, PMID 8242073, PMID 7550232, PMID 7550242, PMID 8554071, PMID 10466419, PMID 10735634, PMID 12559846, PMID 15300847

Protein: Alpha-L-iduronidase (gene IDUA, UniProt P35475, HMDBP01593)